Candidate Homo sapiens genes, from OCR of the figure and alias matching: DHCR7, DUSP1, BAK1, NR1H2, RXRA, RXRB, RXRG, TFEB, NR4A3, OSCP1, NR4A1, MAP1LC3A

Caption: Representation of metabolism of cholesterol epoxides. 5,6α-EC and 5,6β-EC are metabolites produced by oxidation of cholesterol, then specifically 5,6α-EC is hydrated by Cholesterol epoxide hydrolase (ChEH), originating cholestan-3β,5α,6β-triol (CT). ChEH is a heterodimeric complex integrated by 3β-hydroxysteroid-∆8-∆7-isomerase (D8D7I) and 3β-hydroxysteroid-∆7-reductase (DHCR7). Later, CT is metabolized into 6-oxo-cholestan-3β, 5α-diol (OCDO) by 11-β-hydroxysteroid dehydrogenase of type 2 (11HSD2), OCDO is a promoter of cancer cell proliferation. OCDO is an agonist of the glucocorticoid receptor (GR) and it is translocated to the nucleus. Glucocorticoid induces the expression of genes associated with protection against cell apoptosis. Dendrogenin A (DDA) pathway is represented, which is synthesized from 5,6α-EC and histamine (His); DDA could induce autophagy in cancer cells. Adapted from: , , .
Paper: Impact of cholesterol-pathways on breast cancer development, a metabolic landscape. Alina González-Ortiz, et al. J Cancer. 2021;12(14):4307-4321. PMC8176427, F3
Pathway figure: Impact of cholesterol-pathways on breast cancer development, a metabolic landscape
